Organism: Homo sapiens
Category: Metabolite Pathway / Metabolic

Proteins
Solute carrier organic anion transporter family member 1B1 (SLCO1B1, Q9Y6L6)

Compounds and other labels in the diagram
Liver

Description
Deutetrabenazine is a drug that is not metabolized by the human body as determined by current research and biotransformer analysis. Deutetrabenazine passes through the liver and is then excreted from the body mainly through the kidney.

References
PMID 29126136, PMID 10358072, PMID 10601278, PMID 10644574

Pathway: Deutetrabenazine Drug Metabolism (SMP0130857)